Target: C8orf48
Organism: Homo sapiens
Identifier: Q96LL4
Protein name: Uncharacterized protein C8orf48

Regulation collected from pathway and interaction resources:
1. Binding partners, no direction known: CCDC85B [HPRD, SPIKE; PMID 16189514]; MDFI [HPRD, HuRI, IntAct, SPIKE; PMID 16189514, 19060904, 32296183, 17145710]

Intercellular roles and location: intracellular